Caption: (a) The generic biosynthesis pathway of RiPPs. RiPP precursor peptides contain a leader peptide and a core peptide. After post-translational modifications in the core peptide, the leader peptide is cleaved. (b) The lactazole biosynthetic gene cluster contains six proteins. LazA is the precursor peptide. LazB (tRNA-dependent glutamylation enzyme) and the eliminase domain of LazF form a serine dehydratase while LazD (RRE-containing E1-like protein),16 LazE (YcaO cyclodehydratase),17 and the dehydrogenase domain of LazF comprise a thiazole synthetase. LazC is a pyridine synthase. (c) Serine dehydration catalyzed by LazBF. (d) Thiazole formation catalyzed by LazDEF
Paper: Substrate prediction for RiPP biosynthetic enzymes via masked language modeling and transfer learning†. Joseph D. Clark, et al. Digit Discov. 2024 Dec 2;4(2). PMC11622008, F1
Pathway figure: Substrate prediction for RiPP biosynthetic enzymes via masked language modeling and transfer learning†
